Olfr145 (MGI:MGI:2177528)
Organism: Mus musculus
Type: Gene Ontology causal activity model

Annotated activities:
- Or8b8 acts causally upstream of or within G protein-coupled receptor signaling pathway [sequence alignment: PMID 14611657]
- Or8b8 acts causally upstream of or within sensory perception of smell [sequence alignment: PMID 14611657]
- Or8b8 has olfactory receptor activity [sequence alignment: PMID 14611657]
Other statements:
- Or8b8 (located in membrane) [sequence alignment: PMID 14611657]